POLR3H: pathway-derived functional interactions
Reactome functional interaction network. Organism: Homo sapiens.

POLR3H is acted on by [activation] NFIA, NFIB, NFIC, NFIX, SSB.
POLR3H is functionally linked, without direction, to [same complex, shared input] BDP1, BRF1, BRF2, GTF3A, GTF3C1, GTF3C2, GTF3C3, GTF3C4, GTF3C5, GTF3C6, POU2F1, SNAPC1, SNAPC2, SNAPC3, SNAPC4, SNAPC5, TBP, ZNF143.
POLR3H is functionally linked, without direction, to [same complex] CRCP, POLR1C, POLR1D, POLR2E, POLR2F, POLR2H, POLR2K, POLR2L, POLR3A, POLR3B, POLR3C, POLR3D, POLR3E, POLR3F, POLR3G, POLR3GL, POLR3K.